Ligand: CEACAM4
Organism: Homo sapiens
Protein name: Cell adhesion molecule CEACAM4

Receptors in cell-cell communication lists:
1. FLT4 (Vascular endothelial growth factor receptor 3): listed by NicheNet v2
2. PDCD1LG2 (Programmed cell death 1 ligand 2): listed by Cellinker (via LIANA)